A KEGG ortholog group

## Functional classification
KEGG Orthology (KO) > Brite Hierarchies > Protein families: metabolism > Glycosyltransferases
Glycosyltransferases > O-Glycan biosynthesis > O-linked Gal type

The ortholog described above: hydroxyproline O-galactosyltransferase 2/3/4/5/6
KEGG ortholog K20843
Symbol: GALT2S
EC: 2.4.1.-

## Genes in model organisms
Arabidopsis thaliana (thale cress): AT1G27120, AT1G74800, AT3G06440, AT4G21060, AT5G62620
Oryza sativa japonica (Japanese rice): 107276423, 4326981, 4333786, 4334478, 4334481, 4342643, 4342645, 4344592

## Cross-references
GO: 1990714
CAZy: GT31

## References
Basu D et al. A small multigene hydroxyproline-O-galactosyltransferase family functions in arabinogalactan-protein glycosylation, growth and development in Arabidopsis. BMC Plant Biol 15:295 (2015) doi:10.1186/s12870-015-0670-7
